Regulon: NtrC regulon
Species: Klebsiella pneumoniae subsp. pneumoniae MGH 78578
Database: RegPrecise 3
Biological process: Nitrogen assimilation
Effector: Phosphorylated NtrB, signal histidine kinase
Regulator family: Fis
Regulator locus tag: KPN_04176
Regulog: NtrC - Enterobacteriales
Regulator type: Transcription factor
Regulation mode: activator (repressor)
Size: 38 genes in 11 operons
Method: comparative genomics reconstruction; positions are relative to the first gene's start codon

Regulated operons:
Operon astC-astA-astD-astB-astE
  Site: CGCGCCAAAAAAGGGCA at -305 (score 4.1)
  astC (KPN_01221): Succinylornithine transaminase (EC 2.6.1.81)
  astA (KPN_01222): Arginine N-succinyltransferase (EC 2.3.1.109)
  astD (KPN_01223): Succinylglutamic semialdehyde dehydrogenase (EC 1.2.1.71)
  astB (KPN_01224): Succinylarginine dihydrolase (EC 3.5.3.23)
  astE (KPN_01225): Succinylglutamate desuccinylase (EC 3.5.1.96)
Operon ntrB-ntrC
  Site: TGCACTAAATTGGTGCA at -39 (score 6)
  ntrB (KPN_04177): Nitrogen regulation protein NR(II) (EC 2.7.3.-)
  ntrC (KPN_04176): Nitrogen regulation protein NR(I), Fis family
Operon glnA
  Sites: TGCACCAAAATGGTGCT at -251 (score 6); AGCACTATTTTGGTGCA at -219 (score 5.2)
  glnA (KPN_04178): Glutamine synthetase type I (EC 6.3.1.2)
Operon glnK-amtB
  Site: TGCACCGTTGTGGTGCA at -181 (score 5.3)
  glnK (KPN_00413): nitrogen regulatory protein P-II
  amtB (KPN_00414): Ammonium transporter
Operon gltI-gltJ-gltK-gltL
  Site: CGCGCTATTTTGGTGCA at -171 (score 4.6)
  gltI (KPN_00681): Glutamate-aspartate ABC transporter, substrate-binding component
  gltJ (KPN_00680): Glutamate-aspartate ABC transporter, transmembrane component 1
  gltK (KPN_00679): Glutamate-aspartate ABC transporter, transmembrane component 2
  gltL (KPN_00678): Glutamate-aspartate ABC transporter, ATP-binding component
Operon hisJ-hisQ-hisM-hisP
  Sites: TGCCCCAAAAGGGTGCA at -215 (score 5.3); TGGATCATTTCAGTGCA at -185 (score 4)
  hisJ (KPN_02699): Histidine ABC transporter, substrate-binding component
  hisQ (KPN_02698): Histidine ABC transporter, transmembrane component 1
  hisM (KPN_02697): Histidine ABC transporter, transmembrane component 2
  hisP (KPN_02696): Histidine ABC transporter, ATP-binding component
Operon glnH-glnP-glnQ
  Sites: CGCACCAAAATGACGCC at -172 (score 4.2); CGCCCCACCATGGTGCA at -159 (score 5)
  glnH (KPN_00840): Glutamine ABC transporter, substrate-binding component
  glnP (KPN_00839): Glutamine ABC transporter, transmembrane component
  glnQ (KPN_00838): Glutamine ABC transporter, ATP-binding component
Operon nac
  Site: TGCACCGTTGTAGTGCG at -206 (score 5)
  nac (KPN_02437): Nitrogen assimilation transcriptional regulator, LysR family
Operon EAM_0872-EAM_0873-EAM_0874-EAM_0875-pucG-amaB
  Sites: GGCGCCAGCGTGGTGCT at -211 (score 3.9); TGCATTATTATGGTGCA at -193 (score 5.1)
  EAM_0872 (KPN_01766): Predicted ABC transporter, substrate-binding component
  EAM_0873 (KPN_01765): Predicted ABC transporter, permease component 1
  EAM_0874 (KPN_01764): Predicted ABC transporter, permease component 2
  EAM_0875 (KPN_01763): Predicted ABC transporter, ATP-binding component
  pucG (KPN_01762): Serine--pyruvate aminotransferase (EC 2.6.1.51) / L-alanine:glyoxylate aminotransferase (EC 2.6.1.44)
  amaB (KPN_01761): N-carbamoyl-L-amino acid hydrolase
Operon potG-potH-potI
  Site: AGCACCAGGATGGTGCA at -39 (score 5.2)
  potG (KPN_00886): Putrescine ABC transporter, ATP-binding component
  potH (KPN_00887): Putrescine ABC transporter, transmembrane component 2
  potI (KPN_00888): Putrescine ABC transporter, transmembrane component 1
Operon rutA-rutB-rutC-rutD-rutE-rutF-rutG
  Sites: TGCACCCTGATTGCGCA at -223 (score 4.1); TGCACTGATTTTGACCA at -189 (score 3.8)
  rutA (KPN_01038): Pyrimidine oxygenase
  rutB (KPN_01037): Peroxyureidoacrylate / ureidoacrylate amido hydrolase
  rutC (KPN_01036): Aminoacrylate peracid reductase
  rutD (KPN_01035): Aminoacrylate hydrolase
  rutE (KPN_01034): 3-hydroxy propionic acid dehydrogenase
  rutF (KPN_01033): Flavin reductase
  rutG (KPN_01032): Uracil permease
